Organism: Arabidopsis thaliana
Source: PlantGSEA

Genes (12):
EMB2729, AT5G61550, TIC110, AT3G42060, NADK2, UBP15, HXK2, AT5G48470, ATR, AT3G57740, CCB1, AT2G43500

Gene list: BREAKFIELD_ADJUSTED_XXX-MIR169NX1
Predicted and Adjusted targets of ath-miR169n-star according to Breakfield et al., Genome Research 2011.
Collection: other
